FUNDC1: pathway-derived functional interactions
Reactome functional interaction network. Organism: Homo sapiens.

- FUNDC1 is acted on by [catalysis] CSNK2A1, CSNK2A2, CSNK2B, PGAM5, SRC, ULK1.
- FUNDC1 is functionally linked, without direction, to [same complex, shared input] ATG12, ATG5, MAP1LC3A, MAP1LC3B.